FGFR1c-KL complex
Mammalia, CORUM

Klotho and FGFR1c ectodomains form a stable binary complex.

Synonyms: FGFR1c-Klotho complex
Cell line: HEK 293 cells
Purification: molecular sieving
Reference: PMID 19966287

Subunits (2):
- FGFR1: Fibroblast growth factor receptor 1
- Kl: Klotho
